MNXR200727: reaction in the MetaNetX namespace

Reaction: a short-chain fatty alcohol [side 1] = a short-chain fatty alcohol [side 2]
Mass and charge balanced. Transport between compartments.
Compounds:
- a short-chain fatty alcohol (MNXM1134792; metacycM:Short-Chain-Alcohols), C3H7O*, charge 0, SMILES [*]CCCO

The same reaction in each source database:
- MetaCyc TRANS-RXN0-607: a short-chain fatty alcohol [inside] <=> a short-chain fatty alcohol [outside]
